MNXR163582: ent-cassadiene hydroxylase

Reaction: [Reduced NADPH---hemoprotein reductase] (MNXM728239) + O2 (MNXM735438) + ent-cassa-12,15-dien-2beta,3beta-ol (MNXM745662) = [Oxidized NADPH---hemoprotein reductase] (MNXM729103) + ent-3beta-hydroxycassa-12,15-dien-2-one (MNXM745664) + 2 H2O (WATER)
Not balanced or not checked.
Compounds:
- [Reduced NADPH---hemoprotein reductase] (MNXM728239; keggC:C03024)
- O2 (MNXM735438; chebi:15379), O2, charge 0, SMILES O=O
- ent-cassa-12,15-dien-2beta,3beta-ol (MNXM745662; chebi:138968), C20H32O2, charge 0, SMILES C=CC1=CC[C@@H]2[C@H](CC[C@@H]3C(C)(C)[C@H](O)[C@H](O)C[C@@]23C)[C@@H]1C
- [Oxidized NADPH---hemoprotein reductase] (MNXM729103; keggC:C03161)
- ent-3beta-hydroxycassa-12,15-dien-2-one (MNXM745664; chebi:138970), C20H30O2, charge 0, SMILES C=CC1=CC[C@@H]2[C@H](CC[C@@H]3C(C)(C)[C@H](O)C(=O)C[C@@]23C)[C@@H]1C
- H2O (WATER; mnx:WATER), H2O, charge 0, SMILES [H]O[H]
EC numbers: 1.14.14.69 (ent-cassadiene hydroxylase)

The same reaction in each source database:
- KEGG R11986: ent-Cassa-12,15-diene-2beta,3beta-diol + [Reduced NADPH---hemoprotein reductase] + Oxygen <=> ent-3beta-Hydroxycassa-12,15-dien-2-one + [Oxidized NADPH---hemoprotein reductase] + 2 H2O
